# 3-Octaprenyl-4-hydroxybenzoate
KEGG compound C05809
Also called: 4-Hydroxy-3-octaprenylbenzoate

Properties
- Formula: C47H70O3
- Exact mass: 682.5325
- Mol weight: 683.05

Reactions
- 3-Octaprenyl-4-hydroxybenzoate <=> 2-Octaprenylphenol + CO2 (R04986, EC 4.1.1.98)
- all-trans-Octaprenyl diphosphate + 4-Hydroxybenzoate <=> 3-Octaprenyl-4-hydroxybenzoate + Diphosphate (R05615, EC 2.5.1.39)

Cross-references
- PubChem: 8104
- NIKKAJI: J2.759.756D
